GNL3: innate immunity interactions
Curated in InnateDB. Organism: Homo sapiens.

- Complex of 13 interactors (physical association). anti tag coimmunoprecipitation, epithelial cell, embryonic kidney cell line, PMID 21903422
- Complex of 37 interactors (physical association). anti tag coimmunoprecipitation, epithelial cell, embryonic kidney cell line, PMID 21903422
- GNL3 interacts with STAT3 (physical association). pull down, epithelial cell, embryonic kidney cell line, PMID 21988832; affinity chromatography technology, PMID 21988832